Organism: Chloroflexia
Source: RegPrecise 3
Regulator type: RNA regulatory element
Genomes: Herpetosiphon aurantiacus ATCC 23779 (1 genes); Chloroflexus aggregans DSM 9485 (1 genes); Roseiflexus sp. RS-1 (1 genes); Roseiflexus castenholzii DSM 13941 (1 genes); Chloroflexus sp. Y-400-fl (1 genes)

Regulated gene orthologs, most conserved first:
- ileS (Isoleucyl-tRNA synthetase (EC 6.1.1.5)): 5 of 5 genomes (Haur_2971, Cagg_0718, RoseRS_0727, Rcas_0322, Chy400_2909)

Regulog: T-box(Ile) - Chloroflexia
Biological process: Amino acid metabolism
Effector: Ile-tRNA
Regulator family: RF00230
